IFNW1: innate immunity interactions
Curated in InnateDB. Organism: Homo sapiens.

- Complex of 3 interactors (physical association). x-ray crystallography, PMID 21854986